# Salbutamol Predicted Metabolism Pathway (SMP0174615, PW176290)

Organism: Homo sapiens
Category: Metabolic

## Description
Metabolites of Salbutamol are predicted with biotransformer.

## Proteins
Cytochrome P450 3A4 (CYP3A4, P08684)

## Compounds and other labels in the diagram
Liver; Salbutamol

## References
PMID 35536252, PMID 11181494, PMID 3460094, PMID 3267210